Caption: Proposed model for Rab-mediated trafficking of RGS4 between the plasma membrane and various endosomal compartments in mammalian cells. Shown is the proposed cycle of intracellular trafficking of RGS4 (orange color). The cycle begins at the plasma membrane, where RGS4 acts as an inhibitor of M1 muscarinic receptor-mediated phospholipase Cβ (PLCβ) activation, inositol phosphate (IP3)/inositol phosphate receptor activation (IP3R) and intracellular calcium release (Ca2+). The model predicts that RGS4 is internalized and sorted in early endosomes (EE) in a Rab5-dependent manner, and then it is either recycled back to the plasma membrane or transferred to a late endosome (LE) pool. Trafficking from the late endosome pool may direct RGS4 to the trans-Golgi network (TGN) via Rab7 and other sorting proteins, where it is sorted via unknown mechanisms (perhaps involving compartment-specific palmitoylation on Cys-2 and Cys-12) before it re-enters the Rab11 recycling endosome (RE) pool for trafficking back to the plasma membrane. The cycle is completed when the Rab11 recycling pathway returns RGS4 to the plasma membrane where it may once again function as a G-protein inhibitor. ER, endoplasmic reticulum.
Paper: Rab Family Proteins Regulate the Endosomal Trafficking and Function of RGS4. Guillaume Bastin, et al. J Biol Chem. 2013 Jul 26;288(30):21836-21849. PMC3724640, F9
Pathway figure: Proposed model for Rab-mediated trafficking of RGS4 between the plasma membrane and various endosomal compartments in mammalian cells
